MNXR172871: aldehyde dehydrogenase (NAD(+))

Reaction: 4 ALDH + 4 1,N6-etheno-NAD = Enzyme-ligand complex
Not balanced or not checked.
Compounds:
- ALDH (MNXM1100207; sabiorkM:31135)
- 1,N6-etheno-NAD (MNXM165441; sabiorkM:27546)
- Enzyme-ligand complex (MNXM162296; sabiorkM:29030)
EC numbers: 1.2.1.3 (aldehyde dehydrogenase (NAD(+)))

The same reaction in each source database:
- SABIO-RK 15096: 4 1,N6-etheno-NAD+ + 4 ALDH = Enzyme-ligand complex
